Organism: Buchnera aphidicola subsp. Acyrthosiphon pisum (strain 5A)

Sub-pathway: D-ribose 5-phosphate from D-ribulose 5-phosphate (non-oxidative stage)
Step 1 of 1: Ribose-5-phosphate isomerase A, gene rpiA (BUAP5A_404), UniProt B8D9J2, EC 5.3.1.6
  aldehydo-D-ribose 5-phosphate = D-ribulose 5-phosphate [RHEA:14657]
  Evidence for the pathway: by sequence model

Sub-pathway: D-glyceraldehyde 3-phosphate and beta-D-fructose 6-phosphate from D-ribose 5-phosphate and D-xylulose 5-phosphate (non-oxidative stage)
Step 2 of 3: Transaldolase, gene tal (BUAP5A_091), UniProt B8D8P5, EC 2.2.1.2
  D-sedoheptulose 7-phosphate + D-glyceraldehyde 3-phosphate = D-erythrose 4-phosphate + beta-D-fructose 6-phosphate [RHEA:17053]
  Location: Cytoplasm
  Evidence for the pathway: by sequence model

Sub-pathway: D-ribulose 5-phosphate from D-glucose 6-phosphate (oxidative stage)
Step 2 of 3: 6-phosphogluconolactonase, gene pgl (BUAP5A_288), UniProt B8D985, EC 3.1.1.31
  6-phospho-D-glucono-1,5-lactone + H2O = 6-phospho-D-gluconate + H(+) [RHEA:12556]
  Evidence for the pathway: by sequence model

Pathway: pentose phosphate pathway (carbohydrate degradation) in Buchnera aphidicola subsp. Acyrthosiphon pisum (strain 5A).
